Enzyme: ATM (part 1 of 2)
Organism: Homo sapiens
Modification: phosphorylation
Protein name: Serine-protein kinase ATM

Substrates and sites (the sources may list a subunit or partner of the modifying enzyme):
AATF: Ser189 [PhosphoSite, SIGNOR; PMID 17157788]
ABL1: Ser446 [BEL-Large-Corpus, HPRD, KEA, PhosphoSite, REACH, SIGNOR, Sparser, phosphoELM; PMID 9168116, 17570479, 22084676, 22334513, 9561848]; Ser465 [HPRD, KEA, PhosphoSite, phosphoELM; PMID 9168116]
ABRAXAS1: Ser404 [PhosphoSite, SIGNOR; PMID 26778126]; Ser406 [PhosphoSite, SIGNOR; PMID 26778126]
ACTR8: Ser412 [SIGNOR, Sparser; PMID 29759113]
AGER: Ser391 [PhosphoSite, REACH, SIGNOR, Sparser; PMID 28977635]
AKT1: Ser473 [KEA; PMID 15899889]
APBB1: Ser228 [PhosphoSite]
APLF: Ser116 [PhosphoSite, REACH, RLIMS-P, Sparser, dbPTM; PMID 17507382, 23449221, 27262532]
ATF1: Ser51 [REACH, SIGNOR, Sparser; PMID 20730097]
ATF2: Ser472 [KEA, phosphoELM; PMID 15916964]; Ser480 [KEA, phosphoELM; PMID 15916964]; Ser490 [KEA, PhosphoSite, REACH, SIGNOR, Sparser, phosphoELM; PMID 15916964, 24357804, 25545367, 25689427, 28212892, 31799611]; Ser498 [KEA, PhosphoSite, REACH, RLIMS-P, SIGNOR, Sparser, phosphoELM; PMID 15916964, 24357804, 25545367, 25689427, 28212892, 31799611]
ATM: Ser367 [HPRD, KEA, PhosphoSite, SIGNOR, phosphoELM; PMID 16858402, 21149446]; Ser440 [HPRD, KEA, PhosphoSite, SIGNOR; PMID 10608806]; Thr1885 [PhosphoSite]; Ser1893 [HPRD, KEA, PhosphoSite, RLIMS-P, SIGNOR; PMID 16858402, 19047460, 21149446]; Ser1981 [HPRD, KEA, PhosphoSite, REACH, RLIMS-P, SIGNOR, phosphoELM; PMID 12556884, 15159397, 16293623, 16858402, 16906133, 17486112, 18691976, 15302935, 15510216, 14695167, 14871926, 15489221, 15498871, 16426903, 16478990, 16945145, 17124492, 17200553, 17594478, 17998902, 18265945, 18431490, 18504301, 18515798, 19047460, 19401701, 19431188, 19583974, 19605351, 19798429, 20026654, 20499237, 20617180, 20660628, 20976220, 21078189, 21149446, 21669554, 22170748, 22653913, 22837425, 23383325, 23449221, 23532176, 23552604, 23707302, 23776597, 23807571, 23945353, 24280901, 24568192, 24763056, 24933654, 25077176, 25101238, 25101980, 25247188, 25520329, 25544750, 25967673, 26097887, 26161259, 26240375, 26275218, 26280532, 27009267, 27029031, 27089984, 27097373, 27143955, 27308313, 27524627, 27599846, 27602502, 27613518, 28182994, 28202068, 28477132, 32029507]; Ser1987 [HPRD, KEA, RLIMS-P; PMID 16906133, 19047460, 19079244, 25733712]; Ser2996 [HPRD, PhosphoSite, RLIMS-P, SIGNOR; PMID 21149446]
AVEN: Ser135 [PhosphoSite, SIGNOR; PMID 18571408]; Ser308 [HPRD, PhosphoSite, SIGNOR; PMID 18571408]
BAG6: Ser26 [PhosphoSite]; Ser218 [PhosphoSite]
BCL10: Thr91 [REACH, SIGNOR, Sparser; PMID 24732096]
BECN1: Thr57 [PhosphoSite]
BLM: Thr99 [KEA, NCI-PID, PhosphoSite, REACH, SIGNOR, Sparser, phosphoELM; PMID 11375976, 12034743, 14643436, 16199871, 17363339, 17984114, 18054789, 19238688, 20719863]; Thr122 [PhosphoSite, REACH, Sparser, phosphoELM; PMID 17363339, 20719863]
BRCA1: Ser245 [KEA; PMID 11114888, 11278964, 12183412]; Ser274 [KEA; PMID 10550055, 10866324, 11114888, 11278964]; Ser281 [HPRD, KEA; PMID 10550055, 10866324, 11114888, 11278964]; Ser283 [KEA; PMID 10550055]; Ser284 [HPRD, KEA; PMID 11278964, 11114888, 12183412]; Ser315 [KEA; PMID 10550055, 10866324, 11114888, 11278964]; Ser320 [KEA; PMID 10550055, 10866324, 11114888, 11278964]; Ser324 [KEA; PMID 10550055]; Ser341 [KEA; PMID 10550055, 10866324, 11278964]; Ser353 [HPRD, KEA; PMID 10550055]; Ser362 [KEA; PMID 10550055]; Ser380 [KEA; PMID 10550055, 10866324, 11278964]; Ser382 [KEA; PMID 10550055, 10866324, 11278964]; Ser398 [HPRD, KEA; PMID 10550055, 20068231]; Ser400 [KEA; PMID 10550055]; Ser420 [HPRD, KEA; PMID 10550055, 20068231, 10866324, 11278964]; Ser438 [HPRD, KEA; PMID 10550055, 20068231]; Ser1127 [KEA; PMID 10550055, 10866324, 11114888, 11278964]; Ser1142 [HPRD; PMID 10550055, 19651622, 20068231]; Ser1143 [HPRD; PMID 10550055, 19651622, 20068231]; Ser1161 [KEA; PMID 10550055, 10866324, 11114888, 11278964]; Ser1170 [KEA; PMID 10550055]; Ser1189 [HPRD, KEA, PhosphoSite, REACH, phosphoELM; PMID 10550055, 19651622, 20068231, 19996295]; Ser1228 [KEA; PMID 10550055, 10866324, 11278964]; Ser1289 [KEA; PMID 10550055]; Ser1330 [HPRD, KEA, PhosphoSite, REACH, SIGNOR, phosphoELM; PMID 10550055, 19996295]; Ser1340 [HPRD; PMID 11278964]; Ser1346 [KEA; PMID 11114888, 11278964, 12183412]; Ser1387 [HPRD, KEA, PhosphoSite, REACH, SIGNOR, Sparser, dbPTM, phosphoELM; PMID 11278964, 11114888, 12183412, 17570479, 20952512, 23802008, 25939603, 30197789]; Ser1410 [HPRD; PMID 10550055]; Ser1423 [BEL-Large-Corpus, HPRD, KEA, PhosphoSite, REACH, SIGNOR, Sparser, dbPTM, phosphoELM; PMID 10550055, 10866324, 11114888, 11278964, 15159397, 17570479, 15212693, 18765304, 19996295, 21203981, 22743550, 23802008, 24746700, 27126972, 27170701, 30197789]; Ser1457 [BEL-Large-Corpus, HPRD, KEA, PhosphoSite, REACH, SIGNOR, phosphoELM; PMID 10550055, 10866324, 11278964, 11114888, 17570479, 15212693, 19996295]; Ser1466 [HPRD, KEA, REACH, SIGNOR, phosphoELM; PMID 10550055, 19996295]; Ser1477 [HPRD; PMID 10550055, 20068231]; Ser1483 [HPRD, KEA; PMID 10550055, 10866324, 11278964, 20068231]; Ser1487 [HPRD, PhosphoSite, phosphoELM]; Ser1495 [HPRD; PMID 10550055, 20068231]; Ser1496 [HPRD; PMID 10550055, 20068231]; Ser1497 [PhosphoSite, SIGNOR, phosphoELM; PMID 10550055, 19683496]; Ser1501 [KEA; PMID 10550055]; Ser1518 [HPRD, PhosphoSite, phosphoELM]; Ser1524 [BEL-Large-Corpus, HPRD, KEA, PhosphoSite, REACH, SIGNOR, Sparser, dbPTM, phosphoELM; PMID 11278964, 20068231, 10550055, 10866324, 12427729, 17570479, 15212693, 19996295, 22743550, 24746700, 17525332]; Ser1542 [HPRD, KEA, PhosphoSite, REACH, SIGNOR, Sparser; PMID 10550055, 20068231, 16085488, 19996295, 23704879]; Ser1545 [HPRD, PhosphoSite, phosphoELM]; Ser1563 [HPRD, PhosphoSite, phosphoELM]
BRD7: Ser263 [REACH, SIGNOR, Sparser; PMID 33101843]
BTRC: Ser158 [PhosphoSite, SIGNOR; PMID 33676897]
BUB1: Ser314 [HPRD, PhosphoSite, REACH, RLIMS-P, SIGNOR, Sparser, phosphoELM; PMID 22071147, 22099300, 22099307, 24667671, 25550082, 27667906]
BUB3: Ser135 [SIGNOR, Sparser; PMID 35085551]
CBL: Thr640 [PhosphoSite]; Ser866 [PhosphoSite]
CCAR2: Thr454 [REACH, Reactome, SIGNOR, Sparser; PMID 22735644, 24567900, 26158765, 26194823, 27503537, 32034146]
CCDC6: Thr434 [PhosphoSite, RLIMS-P, SIGNOR, Sparser; PMID 23108047]
CDKN1B: Ser140 [PhosphoSite, REACH, RLIMS-P, SIGNOR, Sparser; PMID 27611996, 30208970, 32933137]
CDS1: Thr68 [KEA, RLIMS-P; PMID 10973490, 10744722]
CEP164: Ser186 [PhosphoSite, RLIMS-P, dbPTM; PMID 18283122]
CHD4: Ser1349 [HPRD, PhosphoSite, REACH, Sparser, phosphoELM; PMID 21219611]
CHEK1: Ser317 [BEL-Large-Corpus, HPRD, KEA, PhosphoSite, REACH, RLIMS-P, SIGNOR, Sparser, dbPTM, phosphoELM; PMID 11252893, 11390642, 17570479, 15149599, 15212693, 15279774, 17118344, 19056039, 19059218, 19969004, 20068082, 20376879, 25512053, 25663895, 26069190, 26421495, 27545311, 28228262, 28396830, 29167438, 29774099, 31944151, 32518522, 12446774, 12588868, 12660173, 12676583, 12676962, 14657349, 15707391, 15870257, 17525332, 18691976]; Ser345 [BEL-Large-Corpus, HPRD, KEA, PhosphoSite, REACH, SIGNOR, Sparser, dbPTM, phosphoELM; PMID 10859164, 11390642, 15533933, 15674326, 17570479, 11553781, 15212693, 15279774, 16504601, 16782033, 17118344, 19056039, 19059218, 19969004, 20068082, 20376879, 20798862, 20976184, 25450480, 25459351, 25512053, 25663895, 26516160, 26683224, 27545311, 28396830, 28808226, 29167438, 29555944, 29741650, 29774099, 31944151, 32518522, 33466733, 12446774, 12676583, 12676925, 12676962, 14681223, 14988723, 15650047, 15707391, 15870257, 19716789]
CHEK2: Ser19 [HPRD, KEA, PhosphoSite, RLIMS-P, SIGNOR, phosphoELM; PMID 10973490, 17570479, 22808196]; Thr26 [BEL-Large-Corpus, HPRD, KEA, PhosphoSite, SIGNOR, phosphoELM; PMID 10973490, 12024051, 12493754, 17570479, 15212693]; Ser28 [HPRD, KEA, PhosphoSite, SIGNOR, phosphoELM; PMID 10973490, 12024051, 17570479]; Ser33 [HPRD, KEA, PhosphoSite, SIGNOR, Sparser, phosphoELM; PMID 10973490, 17570479, 20160490]; Ser35 [HPRD, KEA, PhosphoSite, SIGNOR, phosphoELM; PMID 10973490, 17570479]; Ser50 [HPRD, KEA, PhosphoSite, SIGNOR, phosphoELM; PMID 10973490, 17918214]; Thr68 [BEL-Large-Corpus, HPRD, KEA, PhosphoSite, REACH, RLIMS-P, SIGNOR, Sparser, dbPTM, phosphoELM; PMID 10973490, 11901158, 12242661, 12493754, 16794575, 17570479, 10744722, 11025670, 11063934, 11668173, 11728459, 12447382, 12454775, 12718885, 12805407, 15125777, 15140942, 15212693, 15629715, 15694385, 15700044, 16085488, 16481012, 16936775, 16940182, 16997395, 17118344, 17174984, 17428747, 17715138, 18321553, 18538787, 18603484, 18787700, 18794134, 18818012, 19059218, 19101576, 19230643, 19375317, 19440053, 19473886, 19481982, 19607708, 19881958, 20022510, 20068082, 20080130, 20372057, 20396397, 20498628, 20599567, 20647331, 20859824, 21147465, 21222199, 21239475, 21307872, 21315088, 21329876, 21376736, 21421565, 21680038, 21765476, 21772273, 21851590, 22030216, 22319212, 22420423, 22743550, 23006513, 23118481, 23253087, 23347679, 23386996, 23638118, 23666059, 23705030, 23892398, 23941746, 24244353, 24349411, 24473398, 24492479, 24769180, 24798733, 24882580, 25173936, 25247188, 25249630, 25361978, 25404613, 25613496, 25714019, 25746763, 25808488, 25954303, 26158765, 26295265, 26442630, 26485758, 26516160, 26610585, 26643553, 26683224, 26882840, 27271602, 27545311, 27558808, 27568553, 27602502, 28051860, 28259974, 28852018, 28937603, 28950914, 29022904, 29156743, 29198440, 29304495, 29434792, 29555944, 29741650, 29954236, 30322180, 30516086, 31624720, 32479542, 32541902, 32753843, 33180744, 33500399, 33606978, 33613118, 33650657, 34326464, 15342622, 16311512]
CHUK: Ser473 [PhosphoSite, REACH, Sparser; PMID 17700524, 23343355]
COP1: Ser387 [NCI-PID, PhosphoSite, RLIMS-P, Reactome, SIGNOR; PMID 16931761]
COPS5: Ser320 [PhosphoSite]
CREB1: Thr100 [HPRD, KEA, PhosphoSite, SIGNOR; PMID 15073328]; Ser111 [HPRD, KEA, PhosphoSite, phosphoELM; PMID 15073328]; Ser121 [HPRD, KEA, PhosphoSite, phosphoELM; PMID 15073328, 16293623]; Ser133 [HPRD, PhosphoSite, phosphoELM]
CROCC: Ser922 [PhosphoSite]
CTTN: Ser113 [PhosphoSite, REACH, Sparser; PMID 30562756]
DAXX: Ser564 [PhosphoSite, REACH, RLIMS-P, SIGNOR, Sparser; PMID 23405218, 31350900]
DBF4: Thr449 [PhosphoSite, SIGNOR; PMID 22123827]; Ser502 [PhosphoSite, SIGNOR; PMID 22123827]; Ser539 [HPRD, PhosphoSite, SIGNOR; PMID 22123827]
DBN1: Ser647 [PhosphoSite]
DCK: Ser74 [PhosphoSite, REACH, SIGNOR, Sparser; PMID 22850745, 24066967, 25101980, 26620371, 27879648]
DCLRE1C: Thr91 [HPRD, KEA; PMID 15723659]; Thr131 [HPRD, KEA; PMID 15723659]; Thr136 [HPRD, KEA; PMID 15723659]; Thr251 [HPRD, KEA; PMID 15723659]; Ser396 [HPRD, KEA; PMID 15723659]; Ser401 [HPRD, KEA; PMID 15723659]; Ser414 [HPRD, KEA; PMID 15723659]; Ser418 [HPRD, KEA; PMID 15723659]; Ser419 [HPRD, KEA; PMID 15723659]; Ser423 [HPRD, KEA; PMID 15723659]; Ser433 [HPRD, KEA; PMID 15723659]; Ser438 [HPRD, KEA; PMID 15723659]; Ser442 [HPRD, KEA; PMID 15723659]; Ser447 [HPRD, KEA; PMID 15723659]; Ser503 [PhosphoSite, SIGNOR; PMID 16874298]; Ser516 [HPRD, KEA, PhosphoSite, SIGNOR, Sparser; PMID 15723659, 16874298, 25842165]; Ser525 [HPRD, KEA; PMID 15723659]; Ser530 [HPRD, KEA; PMID 15723659]; Ser534 [HPRD, KEA, PhosphoSite; PMID 15723659]; Ser538 [HPRD, KEA, PhosphoSite; PMID 15723659]; Ser553 [HPRD, KEA, PhosphoSite; PMID 15723659]; Ser562 [HPRD, KEA; PMID 15723659]; Ser645 [HPRD, KEA, PhosphoSite, SIGNOR, Sparser, dbPTM; PMID 15723659, 16874298, 25842165, 15468306]; Ser647 [PhosphoSite]; Ser648 [PhosphoSite]; Ser649 [PhosphoSite]; Thr656 [PhosphoSite]
DDX1: Ser377 [PhosphoSite]; Ser671 [PhosphoSite]
DGCR8: Ser677 [PhosphoSite, REACH, SIGNOR, Sparser; PMID 34188037]
DTYMK: Ser88 [PhosphoSite]
DYRK2: Thr106 [PhosphoSite, Reactome, SIGNOR, dbPTM; PMID 19965871]; Ser442 [PhosphoSite, Reactome, SIGNOR, dbPTM; PMID 19965871]
E2F1: Ser31 [BEL-Large-Corpus, HPRD, KEA, NCI-PID, PhosphoSite, REACH, SIGNOR, Sparser, phosphoELM; PMID 11459832, 17570479, 20860841, 20972224, 21543892, 22174788, 24741006, 25087188, 27025900, 27028861, 27679857, 28812991, 31897226, 33665206]
EHMT2: Ser569 [PhosphoSite, RLIMS-P, Sparser; PMID 29192276]
EIF4EBP1: Ser8 [KEA, PhosphoSite, phosphoELM; PMID 10713094]; Ser94 [HPRD, PhosphoSite, phosphoELM]; Ser112 [HPRD, KEA, PhosphoSite, REACH, SIGNOR, Sparser, phosphoELM; PMID 11146653, 12588975, 18212344, 9806882, 21315178, 26777338, 26901143, 29152614, 29411912]
EP300: Ser106 [PhosphoSite, REACH, SIGNOR, Sparser; PMID 20471956, 21108945, 26170237, 27220480]
ESPL1: Ser1660 [PhosphoSite]
EWSR1: Thr79 [PhosphoSite]
EYA3: Ser266 [HPRD, PhosphoSite, phosphoELM]
EZH2: Ser729 [SIGNOR; PMID 24162653]; Ser734 [PhosphoSite]
FANCA: Ser1449 [SIGNOR; PMID 19109555]
FANCD2: Ser222 [BEL-Large-Corpus, HPRD, KEA, NCI-PID, PhosphoSite, REACH, SIGNOR, Sparser, dbPTM, phosphoELM; PMID 12086603, 17570479, 12427531, 12507559, 12612651, 14599770, 14667412, 15057286, 15279770, 15279794, 15279810, 15607958, 15979372, 16280053, 19101576, 19774700, 21466974, 25891850, 26520367, 27094386, 28552166, 28825622, 32585979]; Thr691 [HPRD, PhosphoSite, REACH, Sparser; PMID 19774700, 22057367]; Ser717 [HPRD, PhosphoSite, REACH, Sparser, phosphoELM; PMID 19774700, 22057367, 27094386]; Ser1257 [HPRD, KEA, PhosphoSite, phosphoELM; PMID 12086603, 20068231, 17570479]; Ser1401 [NCI-PID, SIGNOR; PMID 12086603, 12612651]; Ser1404 [NCI-PID, REACH, SIGNOR, Sparser, dbPTM; PMID 12086603, 12612651, 19101576]; Ser1407 [SIGNOR; PMID 12086603]
FANCI: Ser556 [PhosphoSite]; Ser559 [PhosphoSite]; Ser730 [HPRD, PhosphoSite, SIGNOR, phosphoELM; PMID 17412408]
FBXO31: Ser278 [PhosphoSite, REACH, RLIMS-P, SIGNOR, dbPTM; PMID 19412162, 26416465, 29343641]
FBXW7: Ser26 [PhosphoSite, REACH, SIGNOR, Sparser; PMID 26774286, 29474981, 31342282, 31632280]
FUS: Ser42 [PhosphoSite, REACH; PMID 27693252]
GIT2: Thr195 [PhosphoSite]; Ser384 [PhosphoSite]
GPS1: Ser474 [PhosphoSite]
H2AX: Ser140 [BEL-Large-Corpus, HPRD, KEA, PhosphoSite, REACH, RLIMS-P, SIGNOR, Sparser, phosphoELM; PMID 11571274, 11893489, 20068231, 9488723, 11879731, 14504478, 14643438, 15138496, 15177039, 15178448, 15279774, 15286739, 15603757, 16426903, 16650810, 16760673, 16997395, 17931678, 18158901, 18248856, 18413980, 18471973, 19014481, 19049966, 19059218, 19230794, 19473884, 19591958, 19647519, 19781914, 19895790, 20192759, 20205745, 20368801, 20454618, 20460517, 20461094, 20471486, 20488183, 20495376, 20542002, 20580718, 20613862, 20637859, 20684759, 20703100, 20847938, 20860841, 20865059, 20923785, 20971043, 20976184, 21148072, 21188122, 21283714, 21348461, 21690091, 21693595, 21727091, 21787120, 21930799, 22028490, 22192883, 22205726, 22224778, 22237206, 22247744, 22531632, 22559321, 22761798, 22761813, 22768044, 22819196, 22962268, 22972376, 23050241, 23107892, 23166506, 23169233, 23202908, 23227178, 23269287, 23343929, 23355489, 23382699, 23386996, 23678292, 23686238, 23742011, 23772364, 23845989, 23847653, 23891287, 23906020, 23972723, 23977391, 24244154, 24378750, 24480460, 24490130, 24651472, 24688021, 24726884, 24793032, 24893124, 25093845, 25218945, 25249630, 25264544, 25269479, 25287622, 25349305, 25512053, 25661368, 25691887, 25706399, 25742493, 25827888, 25845889, 25847270, 25852739, 26019182, 26045162, 26073471, 26113859, 26295265, 26314960, 26317467, 26391293, 26416514, 26504743, 26512707, 26671524, 26700820, 26711340, 26760771, 26855420, 26860083, 26906421, 26941327, 27135971, 27149854, 27164092, 27310012, 27332952, 27388041, 27410735, 27431324, 27442013, 27455285, 27458206, 27550454, 27752097, 27780918, 27845910, 27919340, 28009280, 28099474, 28124509, 28239143, 28259974, 28365319, 28431265, 28544233, 28587922, 28671946, 28764946, 28790385, 28797244, 28855246, 28943310, 28961555, 29048667, 29163809, 29198440, 29386061, 29434792, 29584802, 29641431, 29794999, 29843366, 30013081, 30036566, 30065307, 30154456, 30197789, 30234015, 30250201, 30515174, 30533199, 30723510, 30735199, 30813936, 30886146, 30911370, 31011293, 31164001, 31362659, 31428617, 31471531, 31534369, 31601046, 31729360, 31861721, 31878273, 31882844, 31937549, 32052028, 32071713, 32085582, 32166000, 32218198, 32232336, 32245070, 32246795, 32257110, 32357578, 32537488, 32560563, 32570816, 32635356, 32696030, 32906746, 33167404, 33322336, 33406426, 33505972, 33514509, 33673439, 33731502, 33737606, 33963177, 33993200, 34094980, 34200264, 34268251, 34440406, 34728620, 35031618, 35094335]
HIC1: Ser713 [PhosphoSite]
HIF1A: Ser696 [PhosphoSite, REACH, SIGNOR, Sparser; PMID 21095578, 21095582, 23573973, 23707302, 24681585, 25956861, 26942179, 27027353, 27068951, 27245613, 31676722, 31998288]; Ser720 [PhosphoSite]
HNF1A: Ser249 [PhosphoSite, REACH, RLIMS-P, SIGNOR, Sparser; PMID 24821553]
HSP90AA1: Thr5 [PhosphoSite]; Thr7 [PhosphoSite]
HUWE1: Ser927 [PhosphoSite]; Ser2339 [PhosphoSite]; Ser2636 [PhosphoSite]; Ser3377 [HPRD, PhosphoSite]; Ser3695 [PhosphoSite]; Ser3797 [HPRD, PhosphoSite, phosphoELM]
ID3: Ser65 [PhosphoSite, REACH, RLIMS-P, Sparser; PMID 29026069]
IKBKG: Ser85 [KEA, PhosphoSite, REACH, SIGNOR, Sparser, dbPTM, phosphoELM; PMID 16497931, 17967430, 19917246, 20188669, 20932475, 20932476, 21490922, 21872579, 22435563, 23063077, 24957606, 25688671, 27486774, 28626800, 29642643, 32201398]; Ser153 [PhosphoSite, phosphoELM]
ITCH: Ser161 [PhosphoSite]; Ser162 [SIGNOR; PMID 23435430]
KAT8: Thr392 [PhosphoSite, REACH, SIGNOR, Sparser; PMID 24953651, 26387537, 26784169, 27038808, 28503659]
KDM2A: Thr632 [PhosphoSite, REACH, Sparser; PMID 25823024, 31395347]
KHDC3L: Thr145 [PhosphoSite, SIGNOR; PMID 31609975]; Thr156 [PhosphoSite, SIGNOR; PMID 31609975]
KHSRP: Ser274 [HPRD, PhosphoSite, SIGNOR, phosphoELM; PMID 21329876]; Ser670 [HPRD, PhosphoSite, SIGNOR, phosphoELM; PMID 21329876]
KIFC1: Ser26 [PhosphoSite, REACH, SIGNOR, Sparser; PMID 33397932]
L3MBTL2: Ser335 [PhosphoSite]
LAMTOR5: Ser26 [PhosphoSite]
LARP7: Thr440 [PhosphoSite, SIGNOR; PMID 32726637]
LIG4: Ser199 [KEA, phosphoELM; PMID 10608806, 17570479]
MAD1L1: Ser214 [PhosphoSite, REACH, RLIMS-P, SIGNOR, Sparser; PMID 24728176, 27667906, 32944396]
MATR3: Ser208 [KEA, PhosphoSite, REACH, Sparser; PMID 17570479, 30194346, 35083279]
MCM3: Ser535 [PhosphoSite, REACH, SIGNOR, Sparser, dbPTM; PMID 15210935, 30062004]; Ser580 [PhosphoSite]; Ser728 [PhosphoSite, REACH, Sparser; PMID 30062004]
MCPH1: Ser322 [PhosphoSite]
MDC1: Thr4 [PhosphoSite, RLIMS-P; PMID 22234878]; Thr98 [PhosphoSite, REACH, Sparser; PMID 21705321, 22234877]
MDM2: Ser386 [PhosphoSite, REACH, Reactome, SIGNOR, Sparser; PMID 19816404, 20651945, 27462439]; Ser392 [PhosphoSite]; Ser395 [BEL-Large-Corpus, KEA, NCI-PID, PhosphoSite, REACH, RLIMS-P, Reactome, SIGNOR, Sparser, phosphoELM; PMID 11331603, 17570479, 10611322, 11677656, 11927276, 12383858, 15865937, 17936559, 18265945, 19929178, 20514355, 20651945, 21556066, 21859827, 22264782, 22264786, 22624716, 22649771, 22976441, 23150762, 23277204, 23386996, 23405218, 23708100, 24534650, 25201202, 25247188, 25982797, 26416444, 26525204, 27177180, 27258263, 27462439, 27568562, 27956626, 28050229, 28690977, 29290977, 30828720, 31519161, 31921839, 32453417, 32477121, 32947864, 33396576, 33664771, 33924934]; Ser401 [HPRD, KEA, PhosphoSite, phosphoELM; PMID 11331603]; Ser407 [PhosphoSite, Reactome]; Thr419 [PhosphoSite, REACH, Reactome; PMID 20651945]; Ser425 [PhosphoSite]; Ser429 [PhosphoSite, SIGNOR, Sparser; PMID 19816404, 27462439]; Ser435 [PhosphoSite]